NADPH + Cholesterol + O2 = NADP+ + 7-Hydroxy-cholesterol + H2O ( Steroids metabolism )

Organism: Homo sapiens
Source: INOH (Pathway Commons 12) MI0036751

Steps:

Step 1: Oxidation/reduction
Reaction: Cholesterol + NADPH <=> 7-Hydroxy-cholesterol + NADP+
Location: cell
Catalysed by: CYP7A1
Where:
  7-Hydroxy-cholesterol = 7alpha-hydroxycholesterol
Follows, from another pathway: NADP+ + Cholesterol = NADPH + 7-Dehydro-cholesterol ( Steroids metabolism )

Genes (1): CYP7A1